# ATXN10
Organism: Homo sapiens
Identifier: Q9UBB4
Protein name: Ataxin-10

Regulation collected from pathway and interaction resources:
PLK1 (Serine/threonine-protein kinase PLK1) inhibits ATXN10 [PhosphoSite, REACH, RLIMS-P, SIGNOR, Sparser, iPTMnet; PMID 21857149, 25666058]
AURKB (Aurora kinase B) acts on ATXN10 [PhosphoSite, RLIMS-P, iPTMnet; PMID 25666058]
HTR6 (5-hydroxytryptamine receptor 6) acts on ATXN10 [Cellinker; PMID 23027611]
AR (Androgen receptor) regulates transcription of ATXN10 [HTRIdb; PMID 20610535]
GATA3 (Trans-acting T-cell-specific transcription factor GATA-3) induces transcription of ATXN10 [DoRothEA-A, HTRI, HTRIdb, PAZAR, DoRothEA confidence A; PMID 19559773]
YY1 (Transcriptional repressor protein YY1) induces transcription of ATXN10 [DoRothEA-A, HOCOMOCO, JASPAR, ORegAnno, DoRothEA confidence A; PMID 22951020]
Phosphorylation at Ser12 by AURKB [PhosphoSite]
Phosphorylation at Ser77 by PLK1 [PhosphoSite, REACH, RLIMS-P, SIGNOR, Sparser; PMID 21857149, 25666058]
Phosphorylation at Thr82 by PLK1 [PhosphoSite, REACH, SIGNOR, Sparser; PMID 21857149, 25666058]
Binding partners, no direction known: GNB2 [HPRD, Lit-BM-17; PMID 16498633]; MYC [HINT, IntAct; PMID 26496610, 32814053]; PPP1R12A [HINT, IntAct; PMID 16498633, 35271311, 32814053]

Intercellular roles and location: adhesion, cell adhesion, ecm, intracellular, plasma membrane